EC 1.1.3.4: glucose oxidase (BRENDA) (part 2 of 13)

Protein (continued):
- gox (P13006); Aspergillus niger, Aspergillus niger Z-25, Aspergillus niger ATCC 9029, Aspergillus niger ATCC 9202 [Li 2008, Burchardt 2008, Chen 2008, Kumar 2008, Guo 2010, Wohlfahrt 1999, Kalisz 1991, Hecht 1993b, Meyer 1998, Ansari 2016, Halalipour 2017, Balistreri 2016, Kovacevic 2014, Sim 2016, Blazic 2013, Sattari 2013, Yu 2011, Won 2013, Zhao 2009, Fischback 2012, La Rotta H. 2011, Yamamoto 2013, Petrovic 2017, Mano 2019, Halalipour 2020]
- gox (P13006); further papers [Belyad 2018, Gau 2018, Jiang 2017, Sedlak 2019, Khadivi Derakshan 2017, Kang 2017, Wu 2017]
- gox (Q70FC9); Talaromyces variabilis, Talaromyces variabilis P16 [Crognale 2006]
- P81156; Penicillium amagasakiense, Penicillium amagasakiense ATCC 28686 [Wohlfahrt 1999, Witt 2000, Hendle 1992, Janati-Fard 2016, Mano 2019]
- Q0PGS3; Aspergillus niger, Aspergillus niger ATCC 9029 [Meng 2014]

Reaction and mechanism:
- beta-D-glucose + O2 = D-glucono-1,5-lactone + H2O2 (catalytic mechanism and stereoselectivity, substrate binding occurs through a lock-and-key mechanism and does not induce conformational changes with respect to the ligand-free protein, overview); Streptomyces coelicolor [Forneris 2008]
- beta-D-glucose + O2 = D-glucono-1,5-lactone + H2O2 (mechanism); Aspergillus niger [Chan 1977, Duke 1969]
- beta-D-glucose + O2 = D-glucono-1,5-lactone + H2O2 (proposed mechanism for the oxidation of 1,2-diols to the alpha-hydroxy acids, overview); Streptomyces coelicolor [Van Hellemond 2009]
- beta-D-glucose + O2 = D-glucono-1,5-lactone + H2O2 (stereochemistry); Penicillium amagasakiense [Bentley 1963]

Natural substrates and products:
- important role in lignin-degradation; Pleurotus ostreatus [Shin 1993]
- the enzyme is rapidly cleared from blood stream after application to rats, enzyme-produced H2O2 has toxic effects of rat liver and causes inflammation, at nontoxic levels it causes increased glutathione oxidation and induction of heme oxygenase 1 in the liver, overview; Aspergillus niger [Rost 2006]
- the enzyme is the predominant source of H2O2 in ligninolytic cultures, H2O2 plays a central role in lignin biodegradation, it is obligately required for the activity of ligninases, a family of lignin peroxidases that is important in the oxidative depolymerization of lignin; Phanerodontia chrysosporium [Kelley 1988, Kelley 1986]
- additional information; comment, then products: Rab8, Cdc42, Rho1, and Rho4 are associated with enriched vesicles carrying GOX activity (not stated); Fusarium oxysporum f. sp. lycopersici, Fusarium oxysporum f. sp. lycopersici 4287 [Macias-Sanchez 2011]
- beta-D-glucose + O2 + H2O -> D-glucono-1,5-lactone + H2O2; Phanerodontia chrysosporium, Aspergillus niger, Penicillium janthinellum, Penicillium chrysogenum, Talaromyces purpureogenus, Penicillium amagasakiense, Aspergillus sp., Aspergillus sp. No.319, Mycoderma aceti, Talaromyces stipitatus, Penicillium sp., cellular organism, Fusarium oxysporum f. sp. lycopersici, Fusarium oxysporum f. sp. lycopersici 4287, Spodoptera exigua [Kelley 1986, Okuma 1989, Takegawa 1989, Rogalski 1988, Ye 1988, Kozhukharova 1988, Eriksson 1987, Szajani 1987, Fiedurek 1986, Kunst 1984, Alberti 1982, Solomon 1981, Cho 1978, Karube 1977, Nakamura 1976, Tsuge 1975, Bright 1975, Constantinides 1973, Pazur 1966, Bentley 1963, Swoboda 1965, Kusai 1960, Yoshimura 1971, Abalikhina 1971, Chaga 1973]
- beta-D-glucose + O2 + H2O -> D-glucono-1,5-lactone + H2O2; further papers [VanDijken 1980, Nakamatsu 1975, Hayashi 1976, Kalisz 1990, Degani 1988, Schepartz 1964, Sanner 1991, Bright 1969, Voet 1984, Chan 1977, Duke 1969, Weibel 1971, Swoboda 1969, Kim 1991, Hecht 1993a, Macias-Sanchez 2011, Afshar 2010, Maruthasalam 2010]
- beta-D-glucose + O2 + H2O -> D-glucono-1,5-lactone + H2O2 (product: in a subsequent step D-glucono-1,5-lactone is nonenzymatically hydrolyzed to D-gluconic acid); Phanerodontia chrysosporium, Bombyx mori [Kelley 1988, Demura 1989]
- beta-D-glucose + O2 -> D-glucono-1,5-lactone + H2O2; Penicillium sp., Penicillium sp. CBS 120262, Aspergillus niger, Helicoverpa armigera, Talaromyces funiculosus, Talaromyces funiculosus 46.1, Penicillium chrysogenum, Aspergillus niger EBL-A, Penicillium amagasakiense, Aspergillus niger ATCC 9029, Aspergillus niger CECT 2775, Aspergillus niger PIL7, Aspergillus tubingensis, Aspergillus tubingensis CTM 507, Penicillium sp. MX3343 [Simpson 2007, Li 2008, Burchardt 2008, Chen 2008, Kumar 2008, Cao 2012, Tang 2012, Seehuber 2013, Zhang 2011, Mecheri 2015, Semashko 2013, Ansari 2016, Halalipour 2017, Zia 2013, Suraniti 2013, Balistreri 2016, Janati-Fard 2016, Meng 2014, Kovacevic 2014, Sim 2016, Marin-Navarro 2015, Tribst 2014, Blazic 2013, Todde 2014, Jithendar 2015]
- beta-D-glucose + O2 -> D-glucono-1,5-lactone + H2O2; further papers [Vuong 2016, Sattari 2013, Petrovic 2017, Kriaa 2020b, Yuan 2020]
- beta-D-glucose + O2 -> D-glucono-1,5-lactone + H2O2 (GOx enzyme catalyzes the oxidation of glucose to gluconolactone via reduction of the FAD cofactor to FADH2. The reoxidation of FADH2 in the ping-pong mechanism is normally achieved using oxygen as the electron acceptor); Aspergillus niger [Holland 2011]
- D-glucose + O2 -> D-glucono-1,5-lactone + H2O2; Penicillium adametzii, Penicillium adametzii LF F-2044.1, Aspergillus niger, Aspergillus niger NFCCP, Talaromyces variabilis, Talaromyces variabilis P16 [Eryomin 2006, Ferreira 2005, Bhatti 2006, Crognale 2006, Rost 2006, Jan 2006]
- D-glucose + O2 -> D-glucono-1,5-lactone + H2O2 (the enzyme is involved in apple fruit tissue browning); Penicillium expansum [Kim 2005]
- D-mannitol + O2 -> ?; Streptomyces coelicolor, Streptomyces coelicolor A3(2) [Forneris 2008]
- D-sorbitol + O2 -> ?; Streptomyces coelicolor, Streptomyces coelicolor A3(2) [Forneris 2008]
- sorbitol + O2 -> ?; Streptomyces coelicolor, Streptomyces coelicolor A3(2) [van Bloois 2009]
- xylitol + O2 -> ?; Streptomyces coelicolor, Streptomyces coelicolor A3(2) [van Bloois 2009]

Substrates and products:
- AldO catalyzes the C1 oxidation of several polyols; Streptomyces coelicolor, Streptomyces coelicolor A3(2) [van Bloois 2009]
- His516 plays an important role in the reductive and oxidative half reaction; Aspergillus niger [Meyer 1998]
- alpha-D-glucose is not a suitable substrate; Aspergillus niger [Bankar 2009]
- analysis of interaction of the enzyme with complexes of pentacyanoferrate(III) and nucleophilic ligands ammonia, imidazole or pyrazole, overview; Aspergillus niger [Tetianec 2005]
- characterization of the allergen Mala s12, sequence similarity to glucose-methanol-choline (GMC) oxidoreductase enzyme superfamily, no enzyme activity of the recombinant protein in oxidase or dehydrogenase assay determined; Malassezia sympodialis [Zargari 2007]
- construction of a nanodevice coupled with an integrated real-time detection system for evaluation of the function of biomolecules in biological processes, and enzymatic reaction kinetics occurring at the confined space or interface. A nanochannel-enzyme system in which the enzymatic reaction is coupled with an electrochemical method is constructed. The model system is established by covalently linking glucose oxidase (GOD) onto the inner wall of the nanochannels of the porous anodic alumina (PAA)membrane. An gold disc is attached at the end of the nanochannel of the PAA membrane as the working electrode for detection of H2O2 product of enzymatic reaction. The effects of ionic strength, amount of immobilized enzyme and pore diameter of the nanochannels on the enzymatic reaction kinetics are analysed, method evaluation, overview; Aspergillus niger [Yu 2014]
- less than 2.5% of the activity with beta-D-glucose with arabinose, lactose, mannitol, sucrose and fructose; Talaromyces funiculosus, Talaromyces funiculosus 46.1 [Semashko 2003]
- no activity with 2-deoxy-6-fluoro-D-glucose, 4,6-dimethyl-D-glucose, beta-deoxy-D-glucose, 6-O-methyl-D-glucose, D-glucono-delta-lactone, L-gulono-gamma-lactone, D-gulono-gamma-lactone, D-glucuronolactone, altrose, galactose, xylose, idose, cellobiose, D-kabinose, L-arabinose, or D-fructose; Aspergillus niger, Aspergillus niger PIL7 [Jithendar 2015]
- no activity with L-arabinose and D-galactose with the native and recombinant enzyme; Talaromyces variabilis, Talaromyces variabilis P16 [Crognale 2006]
- substrate specificity,besides alditols, 1,2-diols are reasonable substrates indicating that two adjacent hydroxy groups at C-1 and C-2 seem to be a minimal requirement for a compound in order to be effectively oxidized by AldO, overview; Streptomyces coelicolor, Streptomyces coelicolor A3(2) [Van Hellemond 2009]
- the enzyme binds to concanavalin A forming insoluble complexes, overview; Aspergillus niger [Jan 2006]
- the enzyme interacts with redox mediators, e.g. 9,10-phenantroline-5,6-dione, 9,10-phenanthrenequinone, N-methylphenazonium methyl sulfate, ferrocene, ferrocenecarboxylic acid, alpha-methylferrocenemethanol, ferrocenecarboxaldehyde. 9,10-phenantroline-5,6-dione and 9,10-phenanthrenequinone are the best redox mediators or electron acceptors for this type of GOx. The redox mediators in a reaction mixture containing glucose, GOx and 1,4-benzoquinone lead to a 1.4-7.9fold rise of the 1,4-benzoquinone reduction rate, method evaluation; Talaromyces funiculosus, Talaromyces funiculosus 46.1 [Semashko 2013]
- the enzyme is specific for D-glucose, it shows less than 10% activity with trehalose, D-galactose, melibiose, and raffinose compared to D-glucose, no activity with L-mannomethylose, D-fructose, D-xylose, lactose, and sucrose; Aspergillus niger, Aspergillus niger ATCC 9029 [Meng 2014]
- the enzyme oxidizes the anomeric carbon of beta-D-glucose using molecular oxygen as an electron acceptor, producing H2O2 and D-glucono-delta-lactone, which in the presence of water spontaneously hydrolyzes to gluconic acid. Poor activity with xylose, maltose, cellobiose, cellotetraose, and xylo-oligosaccharides; Aspergillus niger [Vuong 2016]
- usage of the nitroso-aniline assay for determination of GOx activity; Aspergillus niger [Kovacevic 2014]
- (R)-1-phenyl-1,2-ethanediol + O2 -> (2R)-hydroxy(phenyl)ethanoic acid + H2O2 (product: product identification by NMR); Streptomyces coelicolor [Van Hellemond 2009]
- (R)-1-phenyl-1,2-ethanediol + O2 -> ?; Streptomyces coelicolor [Van Hellemond 2009]
- (S)-1-phenyl-1,2-ethanediol + O2 -> ?; Streptomyces coelicolor [Van Hellemond 2009]
- 1,2,4-butanetriol + O2 -> ?; Streptomyces coelicolor [Van Hellemond 2009]
- 1,2-butanediol + O2 -> ?; Streptomyces coelicolor [Van Hellemond 2009]
- 1,2-hexanediol + O2 -> ?; Streptomyces coelicolor [Van Hellemond 2009]
- 1,2-pentanediol + O2 -> 2-hydroxypentanoate + H2O2 (product: product identification by NMR); Streptomyces coelicolor [Van Hellemond 2009]
- 1,3-butanediol + O2 -> 2-hydroxypropanal + H2O2 (product: product identification by GC-MS); Streptomyces coelicolor [Van Hellemond 2009]
- 1-phenyl-1,2-ethanediol + O2 <=> hydroxy(phenyl)ethanoic acid + H2O2; Streptomyces coelicolor [Van Hellemond 2009]
- 2-amino-1-pentanol + O2 -> ?; Streptomyces coelicolor [Van Hellemond 2009]
- 2-deoxy-6-fluoro-D-glucose + O2 + H2O -> 2-deoxy-6-fluoro-D-glucono-1,5-lactone + H2O2 (1.85% relative activity to beta-D-glucose); Aspergillus niger [Kunst 1984]
- 2-deoxy-D-glucose + O2 + H2O -> 2-deoxy-D-glucono-1,5-lactone + H2O2; Aspergillus niger [Bentley 1963]
- 2-deoxy-D-glucose + O2 + H2O -> 2-deoxy-D-glucono-1,5-lactone + H2O2 (19.6% relative activity to D-glucose); Talaromyces variabilis [Garzillo 1995]
- 2-deoxy-D-glucose + O2 + H2O -> 2-deoxy-D-glucono-1,5-lactone + H2O2 (20% relative activity to D-glucose); Aspergillus niger [Pazur 1966]
- 2-deoxy-D-glucose + O2 + H2O -> 2-deoxy-D-glucono-1,5-lactone + H2O2 (25% relative activity to beta-D-glucose); Aspergillus niger [Kunst 1984]
- 2-deoxy-D-glucose + O2 + H2O -> 2-deoxy-D-glucono-1,5-lactone + H2O2 (25% relative activity to beta-D-glucose, when determined with a commercial preparation of the enzyme at 0.1 M substrate concentration, 12% relative activity to beta-D-glucose, when determined with a commercial preparation of glucose oxidase, containing catalase, at 0.05 M substrate concentration); Penicillium amagasakiense [Bentley 1963]
- 2-deoxy-D-glucose + O2 + H2O -> 2-deoxy-D-glucono-1,5-lactone + H2O2 (30% relative activity to beta-D-glucose); Aspergillus niger [Rogalski 1988]
- 2-deoxy-D-glucose + O2 + H2O -> 2-deoxy-D-glucono-1,5-lactone + H2O2 (36% of the activity with beta-D-glucose); Talaromyces funiculosus, Talaromyces funiculosus 46.1 [Semashko 2003]
- 2-deoxy-D-glucose + O2 + H2O -> 2-deoxy-D-glucono-1,5-lactone + H2O2 (38% relative activity to D-glucose); Pleurotus ostreatus [Shin 1993]
- 2-deoxy-D-glucose + O2 + H2O -> 2-deoxy-D-glucono-1,5-lactone + H2O2 (low GOD activity); Aspergillus niger [Bankar 2009]

References:
[Kelley 1988] Kelley, R.L.; Reddy, C.A. Glucose oxidase of Phanerochaete chrysosporium (1988), Methods Enzymol., 161, 307-316.
[Kelley 1986] Kelley, R.L.; Reddy, C.A. Purification and characterization of glucose oxidase from ligninolytic cultures of Phanerochaete chrysosporium (1986), J. Bacteriol., 166, 269-274.
[Demura 1989] Demura, M.; Asakura, T. Immobilization of glucose oxidase with Bombyx mori silk fibroin by only stretching treatment and its application to glucose sensor (1989), Biotechnol. Bioeng., 33, 598-603.
[Okuma 1989] Okuma, H.; Sekimukai, S.; Hoshi, M.; Toyama, K.; Watanabe, E. Biosensor system for continuous flow determination of enzyme activities. I. Determination of glucose oxidase and lactic dehydrogenase activities (1989), Enzyme Microb. Technol., 11, 824-829.
[Takegawa 1989] Takegawa, K.; Fujiwara, K.; Iwahara, S.; Yamamoto, K.; Tochikura, T. Effect of deglycosylation of N-linked sugar chains on glucose oxidase from Aspergillus niger (1989), Biochem. Cell Biol., 67, 460-464.
[Rogalski 1988] Rogalski, J.; Fiedurek, J.; Szczordrak, J.; Kapusta, K.; Leonowicz, A. Optimization of glucose oxidase synthesis in submerged cultures of Aspergillus niger G-13 mutant (1988), Enzyme Microb. Technol., 10, 508-511.
[Ye 1988] Ye, W.N.; Combes, D.; Monsan, P. Influence of additives on the thermostability of glucose oxidase (1988), Enzyme Microb. Technol., 10, 498-502.
[Kozhukharova 1988] Kozhukharova, A.; Kirova, N.; Popova, Y.; Batsalova, K. Properties of glucose oxidase immobilized in gel of polyvinylalcohol (1988), Biotechnol. Bioeng., 32, 245-248.
[Eriksson 1987] Eriksson, K.O.; Kourteva, I.; Yao, K.; Liao, J.L.; Kilar, F.; Hjerten, S. Application of high-performance chromatographic and electrophoretic methods to the purification and characterization of glucose oxidase and catalase from Penicillium chrysogenum (1987), J. Chromatogr., 397, 239-249.
[Szajani 1987] Szajani, B.; Molnar, A.; Klamar, G.; Kalman, M. Preparation, characterization, and potential application of an immobilized glucose oxidase (1987), Appl. Biochem. Biotechnol., 14, 37-47.
[Fiedurek 1986] Fiedurek, J.; Rogalski, J.; Ilczuk, Z.; Leonowicz, A. Screening and mutagenesis of moulds for the improvement of glucose oxidase production (1986), Enzyme Microb. Technol., 8, 734-736.
[Kunst 1984] Kunst, A.; Draeger, B.; Ziegenhorn, J. Colorimetric methods with glucose oxidase and peroxidase (1984), Methods Enzym. Anal. , 3rd Ed. (Bergmeyer, H. U. , ed. ), 6, 178-185.
[Alberti 1982] Alberti, B.N.; Klibanov, A.M. Preparative production of hydroquinone from benzoquinone catalysed by immobilized D-glucose oxidase (1982), Enzyme Microb. Technol., 4, 47-49.
[Solomon 1981] Solomon, B.; Lotan, N.; Katchalski-Katzir, E. Interaction of glucose oxidase with blue dextran (1981), J. Chromatogr., 215, 121-129.
[Cho 1978] Cho, Y.K.; Bailey, J.E. Immobilization of enzymes on activated carbon: Properties of immobilized glucoamylase, glucose oxidase, and gluconolactone (1978), Biotechnol. Bioeng., 20, 1651-1665.
[Karube 1977] Karube, I.; Hirano, K.I.; Suzuki, S. Glucose oxidase pellets (1977), Biotechnol. Bioeng., 19, 1233-1238.
[Nakamura 1976] Nakamura, S.; Hayashi, S.; Koga, K. Effect of periodate oxidation on the structure and properties of glucose oxidase (1976), Biochim. Biophys. Acta, 445, 294-308.
[Tsuge 1975] Tsuge, H.; Natsuaki, O.; Ohashi, K. Purification, properties, and molecular features of glucose oxidase from Aspergillus niger (1975), J. Biochem., 78, 835-843.
[Bright 1975] Bright, H.J.; Porter, D.J.T. Flavoprotein oxidases (1975), The Enzymes, 3rd Ed. (Boyer, P. D. , ed. ), 12, 421-505.
[Constantinides 1973] Constantinides, A.; Vieth, W.R.; Fernandes, P.M. Characterization of glucose oxidase immobilized on collagen (1973), Mol. Cell. Biochem., 1, 127-133.
[Pazur 1966] Pazur, J.H. Glucose oxidase from Aspergillus niger (1966), Methods Enzymol., 9, 82-87.
[Bentley 1963] Bentley, R. Glucose oxidase (1963), The Enzymes, 2nd Ed. (Boyer, P. D. , Lardy, H. , Myrbäck, K. , eds. ), 7, 567-586.
[Swoboda 1965] Swoboda, B.E.P.; Massey, V. Purification and properties of the glucose oxidase from Aspergillus niger (1965), J. Biol. Chem., 240, 2209-2215.
[Kusai 1960] Kusai, K.; Sekuzu, I.; Hagihara, B.; Okumuki, K.; Yamaguchi, S.; Nakai, M. Crystallization of glucose oxidase from Penicillium amagasakiense (1960), Biochim. Biophys. Acta, 40, 555-557.
[Yoshimura 1971] Yoshimura, T.; Isemura, T. Subunit structure of glucose oxidase from Penicillium amagasakiense (1971), J. Biochem., 69, 839-846.
[Abalikhina 1971] Abalikhina, T.A.; Morozkin, A.D.; Bogdanov, V.P.; Kaverznera, E.D Composition and structure of glucose oxidase from Penicillium vitale (1971), Biokhimiya, 36, 191-198.
[Chaga 1973] Chaga, S. Glucose oxidase extraction, concentration, and purification from Penicillium chrysogenum fermentation broths (1973), Nauchn. Tr. Nauchno-Issled. Inst. Konserv. Prom Plovdiv, 10, 173-178.
[VanDijken 1980] VanDijken, J.P.; Veenhuis, M. Cytochemical localization of glucose oxidase in peroxisomes of Aspergillus niger (1980), Eur. J. Appl. Microbiol. Biotechnol., 9, 275-283.
[Nakamatsu 1975] Nakamatsu, T.; Akamatsu, T.; Miyajima, R.; Shio, I. Microbial production of glucose oxidase (1975), Agric. Biol. Chem., 39, 1803-1811.
[Hayashi 1976] Hayashi, S.; Nakamura, S. Comparison of fungal glucose oxidases. Chemical, physicochemical and immunological studies (1976), Biochim. Biophys. Acta, 438, 37-48.
[Kalisz 1990] Kalisz, H.M.; Hecht, H.J.; Schomburg, D.; Schmid, R.D. Crystallization and preliminary X-ray diffraction studies of a deglycosylated glucose oxidase from Aspergillus niger (1990), J. Mol. Biol., 213, 207-209.
[Degani 1988] Degani, Y.; Heller, A. Direct electrical communication between chemically modified enzymes and metal electrodes. 2. Methods for bonding electron-transfer relays to glucose oxidase and D-amino-acid oxidase (1988), J. Am. Chem. Soc., 110, 2615-2620.
[Schepartz 1964] Schepartz, A.I.; Subers, M.H. Glucose oxidase of honey. I. Purification and some general properties of the enzyme (1964), Biochim. Biophys. Acta, 85, 228-237.
[Sanner 1991] Sanner, C.; Macheroux, P.; Ruterjans, H.; Muller, F.; Bacher, A. 15N- and 13C-NMR investigations of glucose oxidase from Aspergillus niger (1991), Eur. J. Biochem., 196, 663-672.
[Bright 1969] Bright, H.J.; Appleby, M. The pH dependence of the individual steps in the glucose oxidase reaction (1969), J. Biol. Chem., 244, 3625-3634.
[Voet 1984] Voet, J.G.; Andersen, E.C. Electrostatic control of enzyme reactions: the mechanism of inhibition of glucose oxidase by putrescine (1984), Arch. Biochem. Biophys., 233, 88-92.
[Chan 1977] Chan, T.W.; Bruice, T.C. One and two electron transfer reactions of glucose oxidase (1977), J. Am. Chem. Soc., 99, 2387-2389.
[Duke 1969] Duke, F.R.; Weibel, M.; Page, D.S.; Bulgrin, V.G.; Luthy, J. Glucose oxidase mechanism. Enzyme activation by substrate (1969), J. Am. Chem. Soc., 91, 3904-3909.
[Weibel 1971] Weibel, M.K.; Bright, H.J. The glucose oxidase mechanism. Interpretation of the pH dependence (1971), J. Biol. Chem., 246, 2734-2744.
[Swoboda 1969] Swoboda, B.E.P. The mechanism of binding of flavin-adenine dinucleotide to the apoenzyme of glucose oxidase and evidence for the involvement of multiple bonds (1969), Biochim. Biophys. Acta, 175, 380-387.
[Kim 1991] Kim, J.M.; Schmid, R.D. Comparison of Penicillium amagasakiense glucose oxidase purified as glyco- and aglyco-proteins (1991), FEMS Microbiol. Lett., 78, 221-226.
[Hecht 1993a] Hecht, H.J.; Kalisz, H.M.; Hendle, J.; Schmid, R.D.; Schomburg, D. Crystal structure of glucose oxidase from Aspergillus niger refined at 2.3 A resolution (1993), J. Mol. Biol., 229, 153-172.
[Shin 1993] Shin, K.S.; Youn, H.D.; Han, Y.H.; Kang, S.O.; Hah, Y.C. Purification and characterization of D-glucose oxidase from white-rot fungus Pleurotus ostreatus (1993), Eur. J. Biochem., 215, 747-752.
[Garzillo 1995] Garzillo, A.M.V.; Di Paolo, S.; Fenice, M.; Petruccioli, M.; Buonocore, V.; Federici, F. Production, purification and characterization of glucose oxidase from Penicillium variabile P16 (1995), Biotechnol. Appl. Biochem., 22, 169-178.
[Semashko 2003] Semashko, T.V.; Mikhailova, R.V.; Eremin, A.N. Extracellular glucose oxidase of Penicillium funiculosum 46.1 (2003), Appl. Biochem. Microbiol., 39, 368-374.
[Eryomin 2006] Eryomin, A.N.; Makarenko, M.V.; Zhukovskaya, L.A.; Mikhailova, R.V. Isolation and characterization of extracellular glucose oxidase from Penicillium adametzii LF F-2044.1 (2006), Appl. Biochem. Microbiol., 42, 304-311.
[Tetianec 2005] Tetianec, L.; Kulys, J. Study of kinetics of Aspergillus niger glucose oxidase reaction with pentacyanoferrates containing nucleophilic ligands (2005), Biologija (Vilnius), 4, 43-47.
[Ferreira 2005] Ferreira, L.F.; Taqueda, M.E.; Converti, A.; Vitolo, M.; Pessoa, A. Purification of glucose oxidase from Aspergillus niger by liquid-liquid cationic reversed micelles extraction (2005), Biotechnol. Prog., 21, 868-874.
[Bhatti 2006] Bhatti, H.N.; Madeeha, M.; Asgher, M.; Batool, N. Purification and thermodynamic characterization of glucose oxidase from a newly isolated strain of Aspergillus niger (2006), Can. J. Microbiol., 52, 519-524.
[Crognale 2006] Crognale, S.; Pulci, V.; Brozzoli, V.; Petruccioli, M.; Federici, F. Expression of Penicillium variabile P16 glucose oxidase gene in Pichia pastoris and characterization of the recombinant enzyme (2006), Enzyme Microb. Technol., 39, 1230-1235.
[Rost 2006] Rost, D.; Welker, A.; Welker, J.; Millonig, G.; Berger, I.; Autschbach, F.; Schuppan, D.; Mueller, S. Liver-homing of purified glucose oxidase: A novel in vivo model of physiological hepatic oxidative stress (H(2)O(2)) (2006), J. Hepatol., 46, 482-491.
[Kim 2005] Kim, H.; Kimura, S.; Ohno, N.; Okadome, M.; Takahashi, H.; Amachi, S.; Shinoyama, H.; Fujii, T. Purification of glucose oxidase and catalase produced by the apple blue mold, Penicillium expansum O-385-10, and their characteristics including the browning of apple fruit (2005), Jpn. J. Food Microbiol., 22, 10-16.
[Simpson 2007] Simpson, C.; Jordaan, J.; Gardiner, N.S.; Whiteley, C. Isolation, purification and characterization of a novel glucose oxidase from Penicillium sp. CBS 120262 optimally active at neutral pH (2007), Protein Expr. Purif., 51, 260-266.
[Jan 2006] Jan, U.; Khan, A.A.; Husain, Q. A study on the comparative stability of insoluble complexes of glucose oxidase obtained with concanavalin A and specific polyclonal antibodies (2006), World J. Microbiol. Biotechnol., 22, 1033-1039.
[Zargari 2007] Zargari, A.; Selander, C.; Rasool, O.; Ghanem, M.; Gadda, G.; Crameri, R.; Scheynius, A. Mala s12 is a major allergen in patients with atopic eczema and has sequence similarities to the GMC oxidoreductase family (2007), Allergy, 62, 695-703.
[Li 2008] Li, J.; Yu, J. Fabrication of Prussian Blue modified ultramicroelectrode for GOD imaging using scanning electrochemical microscopy (2008), Bioelectrochemistry, 72, 102-106.
[Burchardt 2008] Burchardt, M.; Wittstock, G. Kinetic studies of glucose oxidase in polyelectrolyte multilayer films by means of scanning electrochemical microscopy (SECM) (2008), Bioelectrochemistry, 72, 66-76.
[Chen 2008] Chen, S.; Chen, W.; Xue, G. Electrogeneration of polypyrrole/alginate films for immobilization of glucose oxidase (2008), Macromol. Biosci., 8, 478-483.
[Kumar 2008] Kumar, J.; DSouza, S.F. Preparation of PVA membrane for immobilization of GOD for glucose biosensor (2008), Talanta, 75, 183-188.
[Van Hellemond 2009] Van Hellemond, E.; Vermote, L.; Koolen, W.; Sonke, T.; Zandvoort, E.; Heuts, D.; Janssen, D.; Fraaije, M. Exploring the biocatalytic scope of alditol oxidase from Streptomyces coelicolor (2009), Adv. Synth. Catal., 351, 1523-1530.
[Guo 2010] Guo, Y.; Lu, F.; Zhao, H.; Tang, Y.; Lu, Z. Cloning and heterologous expression of glucose oxidase gene from Aspergillus niger Z-25 in Pichia pastoris (2010), Appl. Biochem. Biotechnol., 162, 498-509.
[van Bloois 2009] van Bloois, E.; Winter, R.T.; Janssen, D.B.; Fraaije, M.W. Export of functional Streptomyces coelicolor alditol oxidase to the periplasm or cell surface of Escherichia coli and its application in whole-cell biocatalysis (2009), Appl. Microbiol. Biotechnol., 83, 679-687.
[Forneris 2008] Forneris, F.; Heuts, D.; Delvecchio, M.; Rovida, S.; Fraaije, M.; Mattevi, A. Structural analysis of the catalytic mechanism and stereoselectivity in Streptomyces coelicolor alditol oxidase (2008), Biochemistry, 47, 978-985.
[Bankar 2009] Bankar, S.B.; Bule, M.V.; Singhal, R.S.; Ananthanarayan, L. Glucose oxidase - an overview (2009), Biotechnol. Adv., 27, 489-501.
[Macias-Sanchez 2011] Macias-Sanchez, K.; Garcia-Soto, J.; Lopez-Ramirez, A.; Martinez-Cadena, G. Rho1 and other GTP-binding proteins are associated with vesicles carrying glucose oxidase activity from Fusarium oxysporum f. sp. lycopersici (2011), Antonie van Leeuwenhoek, 99, 671-680.
[Afshar 2010] Afshar, K.; Dufresne, P.J.; Pan, L.; Merkx-Jacques, M.; Bede, J.C. Diet-specific salivary gene expression and glucose oxidase activity in Spodoptera exigua (Lepidoptera: Noctuidae) larvae (2010), J. Insect Physiol., 56, 1798-1806.
[Maruthasalam 2010] Maruthasalam, S.; Liu, Y.L.; Sun, C.M.; Chen, P.Y.; Yu, C.W.; Lee, P.F.; Lin, C.H. Constitutive expression of a fungal glucose oxidase gene in transgenic tobacco confers chilling tolerance through the activation of antioxidative defence system (2010), Plant Cell Rep., 29, 1035-1048.
[Cao 2012] Cao, X.; Li, Y.; Zhang, Z.; Yu, J.; Qian, J.; Liu, S. Catalytic activity and stability of glucose oxidase/horseradish peroxidase co-confined in macroporous silica foam (2012), Analyst, 137, 5785-5791.
[Tang 2012] Tang, Q.; Hu, Y.; Kang, L.; Wang, C.Z. Characterization of glucose-induced glucose oxidase gene and protein expression in Helicoverpa armigera larvae (2012), Arch. Insect Biochem. Physiol., 79, 104-119.
[Holland 2011] Holland, J.T.; Lau, C.; Brozik, S.; Atanassov, P.; Banta, S. Engineering of glucose oxidase for direct electron transfer via site-specific gold nanoparticle conjugation (2011), J. Am. Chem. Soc., 133, 19262-19265.
[Seehuber 2013] Seehuber, A.; Dahint, R. Conformation and activity of glucose oxidase on homogeneously coated and nanostructured surfaces (2013), J. Phys. Chem. B, 117, 6980-6989.
[Zhang 2011] Zhang, Y.; Rochefort, D. Activity, conformation and thermal stability of laccase and glucose oxidase in poly(ethyleneimine) microcapsules for immobilization in paper (2011), Process Biochem., 46, 993-1000.
[Wohlfahrt 1999] Wohlfahrt, G.; Witt, S.; Hendle, J.; Schomburg, D.; Kalisz, H.M.; Hecht, H.J. 1.8 and 1.9 A resolution structures of the Penicillium amagasakiense and Aspergillus niger glucose oxidases as a basis for modelling substrate complexes (1999), Acta Crystallogr. Sect. D, 55, 969-977.
[Witt 2000] Witt, S.; Wohlfahrt, G.; Schomburg, D.; Hecht, H.-J.; Kalisz, H.M. Conserved arginine-516 of Penicillium amagasakiense glucose oxidase is essential for the efficient binding of beta-D-glucose (2000), Biochem. J., 347, 553-559.
[Kalisz 1991] Kalisz, H.M.; Hecht, H.J.; Schomburg, D.; Schmid, R.D. Effects of carbohydrate depletion on the structure, stability and activity of glucose oxidase from Aspergillus niger (1991), Biochim. Biophys. Acta, 1080, 138-142.
[Hecht 1993b] Hecht, H.J.; Schomburg, D.; Kalisz, H.; Schmid, R.D. The 3D structure of glucose oxidase from Aspergillus niger. Implications for the use of GOD as a biosensor enzyme (1993), Biosens. Bioelectron., 8, 197-203.
[Meyer 1998] Meyer, M.; Wohlfahrt, G.; Knäblein. J.; Schomburg, D. Aspects of the mechanism of catalysis of glucose oxidase: a docking, molecular mechanics and quantum chemical study (1998), J. Comput. Aided Mol. Des., 12, 425-440.
[Hendle 1992] Hendle, J.; Hecht, H.J.; Kalisz, H.M.; Schmid, R.D.; Schomburg, D. Crystallization and preliminary X-ray diffraction studies of a deglycosylated glucose oxidase from Penicillium amagasakiense (1992), J. Mol. Biol., 223, 1167-1169.
[Mecheri 2015] Mecheri, B.; De Porcellinis, D.; Campana, P.T.; Rainer, A.; Trombetta, M.; Marletta, A.; Oliveira, O.N.; Licoccia, S. Tuning structural changes in glucose oxidase for enzyme fuel cell applications (2015), ACS Appl. Mater. Interfaces, 7, 28311-28318 .
[Semashko 2013] Semashko, T.; Mikhailova, R.; Ramanaviciene, A.; Ramanavicius, A. Specificity of glucose oxidase from Penicillium funiculosum 46.1 towards some redox mediators (2013), Appl. Biochem. Biotechnol., 171, 1739-1749 .
[Ansari 2016] Ansari, Z.; Karimi, A.; Ebrahimi, S.; Emami, E. Improvement in ligninolytic activity of Phanerochaete chrysosporium cultures by glucose oxidase (2016), Biochem. Eng. J., 105, 332-338 .
[Yu 2014] Yu, J.; Zhang, Y.; Liu, S. Enzymatic reactivity of glucose oxidase confined in nanochannels (2014), Biosens. Bioelectron., 55, 307-312 .
[Halalipour 2017] Halalipour, A.; Duff, M.R.; Howell, E.E.; Reyes-De-Corcuera, J.I. Glucose oxidase stabilization against thermal inactivation using high hydrostatic pressure and hydrophobic modification (2017), Biotechnol. Bioeng., 114, 516-525 .
[Zia 2013] Zia, M.; Riaz, A.; Rasul, S.; Abbas, R. Evaluation of antimicrobial activity of glucose oxidase from Aspergillus niger EBL-A and Penicillium notatum (2013), Braz. Arch. Biol. Technol., 56, 956-961 .
[Suraniti 2013] Suraniti, E.; Courjean, O.; Gounel, S.; Tremey, E.; Mano, N. Uncovering and redesigning a key amino acid of glucose oxidase for improved biotechnological applications (2013), Electroanalysis, 25, 606-611 .
[Balistreri 2016] Balistreri, N.; Gaboriau, D.; Jolivalt, C.; Launay, F. Covalent immobilization of glucose oxidase on mesocellular silica foams Characterization and stability towards temperature and organic solvents (2016), J. Mol. Catal. B, 127, 26-33 .
[Janati-Fard 2016] Janati-Fard, F.; Housaindokht, M.; Monhemi, H. Investigation of structural stability and enzymatic activity of glucose oxidase and its subunits (2016), J. Mol. Catal. B, 134, 16-24 .
[Meng 2014] Meng, Y.; Zhao, M.; Yang, M.; Zhang, Q.; Hao, J.; Meng, Y. Production and characterization of recombinant glucose oxidase from Aspergillus niger expressed in Pichia pastoris (2014), Lett. Appl. Microbiol., 58, 393-400 .
[Kovacevic 2014] Kovacevic, G.; Blazic, M.; Draganic, B.; Ostafe, R.; Gavrovic-Jankulovic, M.; Fischer, R.; Prodanovic, R. Cloning, heterologous expression, purification and characterization of M12 mutant of Aspergillus niger glucose oxidase in yeast Pichia pastoris KM71H (2014), Mol. Biotechnol., 56, 305-311 .
[Sim 2016] Sim, H.J.; Kim, J.H.; Kook, S.H.; Lee, S.Y.; Lee, J.C. Glucose oxidase facilitates osteogenic differentiation and mineralization of embryonic stem cells through the activation of Nrf2 and ERK signal transduction pathways (2016), Mol. Cell. Biochem., 419, 157-163 .
[Marin-Navarro 2015] Marin-Navarro, J.; Roupain, N.; Talens-Perales, D.; Polaina, J. Identification and structural analysis of amino acid substitutions that increase the stability and activity of Aspergillus niger glucose oxidase (2015), PLoS ONE, 10, e0144289 .
[Tribst 2014] Tribst, A.A.; Cota, J.; Murakami, M.T.; Cristianini, M. Effects of high pressure homogenization on the activity, stability, kinetics and three-dimensional conformation of a glucose oxidase produced by Aspergillus niger (2014), PLoS ONE, 9, e103410 .
[Blazic 2013] Blazic, M.; Kovacevic, G.; Prodanovic, O.; Ostafe, R.; Gavrovic-Jankulovic, M.; Fischer, R.; Prodanovic, R. Yeast surface display for the expression, purification and characterization of wild-type and B11 mutant glucose oxidases (2013), Protein Expr. Purif., 89, 175-180 .
[Todde 2014] Todde, G.; Hovmoeller, S.; Laaksonen, A.; Mocci, F. Glucose oxidase from Penicillium amagasakiense characterization of the transition state of its denaturation from molecular dynamics simulations (2014), Proteins, 82, 2353-2363 .
[Jithendar 2015] Jithendar, T.; Sairam, K.; Verma, V. Research journal of pharmaceutical, biological and chemical sciences purification, characterization, thermostability and shelf life studies of glucose oxidase from Aspergillus niger PIL7 (2015), Res. J. Pharm. Biol. Chem. Sci., 6, 1666-1678 .
[Vuong 2016] Vuong, T.V.; Foumani, M.; MacCormick, B.; Kwan, R.; Master, E.R. Direct comparison of gluco-oligosaccharide oxidase variants and glucose oxidase substrate range and H2O2 stability (2016), Sci. Rep., 6, 37356 .
[Sattari 2013] Sattari, Z.; Pourfaizi, H.; Dehghan, G.; Amani, M.; Moosavi-Movahedi, A. Thermal inactivation and conformational lock studies on glucose oxidase (2013), Struct. Chem., 24, 1105-1110 .
[Yu 2011] Yu, E.; Prodanovic, R.; Güven, G.; Ostafe, R.; Schwaneberg, U. Electrochemical oxidation of glucose using mutant glucose oxidase from directed protein evolution for biosensor and biofuel cell applications (2011), Appl. Biochem. Biotechnol., 165, 1448-1457 .
[Won 2013] Won, K.; Kim, Y.; An, S.; Lee, H.; Park, S.; Choi, Y.; Kim, J.; Hwang, H.; Kim, H.; Kim, H.; Lee, S. Glucose oxidase/cellulose-carbon nanotube composite paper as a biocompatible bioelectrode for biofuel cells (2013), Appl. Biochem. Biotechnol., 171, 1194-1202 .
[Zhao 2009] Zhao, X.; Jia, H.; Kim, J.; Wang, P. Kinetic limitations of a bioelectrochemical electrode using carbon nanotube-attached glucose oxidase for biofuel cells (2009), Biotechnol. Bioeng., 104, 1068-1074 .
[Fischback 2012] Fischback, M.; Kwon, K.; Lee, I.; Shin, S.; Park, H.; Kim, B.; Kwon, Y.; Jung, H.; Kim, J.; Ha, S. Enzyme precipitate coatings of glucose oxidase onto carbon paper for biofuel cell applications (2012), Biotechnol. Bioeng., 109, 318-324 .
[La Rotta H. 2011] La Rotta H., C.; Ciniciato, G.; Gonzalez, E. Triphenylmethane dyes, an alternative for mediated electronic transfer systems in glucose oxidase biofuel cells (2011), Enzyme Microb. Technol., 48, 487-497 .
[Yamamoto 2013] Yamamoto, K.; Matsumoto, T.; Shimada, S.; Tanaka, T.; Kondo, A. Starchy biomass-powered enzymatic biofuel cell based on amylases and glucose oxidase multi-immobilized bioanode (2013), New Biotechnol., 30, 531-535 .
[Petrovic 2017] Petrovic, D.; Frank, D.; Kamerlin, S.C.L.; Hoffmann, K.; Strodel, B. Shuffling active site substate populations affects catalytic activity the case of glucose oxidase (2017), ACS Catal., 7, 6188-6197 .
[Mano 2019] Mano, N. Engineering glucose oxidase for bioelectrochemical applications (2019), Bioelectrochemistry, 128, 218-240 .
[Kriaa 2020b] Kriaa, M.; Hammami, I.; Sahnoun, M.; Azebou, M.; Triki, M.; Kammoun, R. Purification, biochemical characterization and antifungal activity of a novel Aspergillus tubingensis glucose oxidase steady on broad range of pH and temperatures (2020), Bioprocess Biosyst. Eng., 38, 2155-2166 .
[Halalipour 2020] Halalipour, A.; Duff, M.R.; Howell, E.E.; Reyes-De-Corcuera, J.I. Catalytic activity and stabilization of phenyl-modified glucose oxidase at high hydrostatic pressure (2020), Enzyme Microb. Technol., 137, 109538 .
[Belyad 2018] Belyad, F.; Karkhanei, A.A.; Raheb, J. Expression, characterization and one step purification of heterologous glucose oxidase gene from Aspergillus niger ATCC 9029 in Pichia pastoris (2018), EuPA Open Proteom., 19, 1-5 .
[Yuan 2020] Yuan, M.; Ning, C.; Yang, S.; Liang, Q.; Mou, H.; Liu, Z. A new cold-active glucose oxidase from Penicillium high-level expression and application in fish preservation (2020), Front. Microbiol., 11, 606007 .
[Gau 2018] Gau, E.; Flecken, F.; Ksiazkiewicz, A.; Pich, A. Enzymatic synthesis of temperature-responsive poly(N-vinylcaprolactam) microgels with glucose oxidase (2018), Green Chem., 20, 431-439 .
[Jiang 2017] Jiang, P.; Liu, H.; Zhao, X.; Ding, Q. Physicochemical properties of soybean protein isolate affected by the cross-linking with horseradish peroxidase, glucose oxidase and glucose (2017), J. Food Meas. Charact., 11, 1196-1202 .
[Sedlak 2019] Sedlak, E.; Sedlakova, D.; Marek, J.; Hancar, J.; Garajova, K.; Zoldak, G. Ion-specific protein/water interface determines the Hofmeister effect on the kinetic stability of glucose oxidase (2019), J. Phys. Chem. B, 123, 7965-7973 .
[Khadivi Derakshan 2017] Khadivi Derakshan, F.; Darvishi, F.; Dezfulian, M.; Madzak, C. Expression and characterization of glucose oxidase from Aspergillus niger in Yarrowia lipolytica (2017), Mol. Biotechnol., 59, 307-314 .
[Kang 2017] Kang, Z.; Jiao, K.; Yu, C.; Dong, J.; Peng, R.; Hu, Z.; Jiao, S. Direct electrochemistry and bioelectrocatalysis of glucose oxidase in CS/CNC film and its application in glucose biosensing and biofuel cells (2017), RSC Adv., 7, 4572-4579 .
[Wu 2017] Wu, Y.; Chu, L.; Liu, W.; Jiang, L.; Chen, X.; Wang, Y.; Zhao, Y. The screening of metal ion inhibitors for glucose oxidase based on the peroxidase-like activity of nano-Fe3O4 (2017), RSC Adv., 7, 47309-47315 .